Post-translational modification-dependent alpha-dystroglycan interaction with pikachurin (EGFLAM) is required for ribbon synapse formation (Human)
Organism: Homo sapiens
Type: Gene Ontology causal activity model
Gene products: DAG1, EGFLAM, GPR179, LARGE1, RGS7

Activities:
1. glucuronosyltransferase activity, enabled by LARGE1 [direct assay: PMID 25279697]
   input: DAG1 [GO_REF:0000024]
   occurs in: Golgi apparatus [PMID 25279699]
   part of: protein O-linked glycosylation via mannose [PMID 25279697]
   provides input for step 2 (EGFLAM molecular adaptor activity) [direct assay: PMID  22223806]

2. molecular adaptor activity, enabled by EGFLAM [sequence similarity: GO_REF:0000024]
   input: DAG1 [GO_REF:0000024]; GPR179 [GO_REF:0000024]
   occurs in: photoreceptor ribbon synapse (part of synaptic cleft (part of outer plexiform layer of retina)) [GO_REF:0000024]
   part of: synapse assembly [GO_REF:0000024]
   directly positively regulates (+) step 3 (GPR179 protein-membrane adaptor activity) [direct assay: GO_REF:0000024]

3. protein-membrane adaptor activity, enabled by GPR179 [sequence similarity: GO_REF:0000024]
   input: RGS7 [GO_REF:0000024]
   occurs in: dendrite terminus (part of ON-bipolar cell (part of outer plexiform layer of retina)) [GO_REF:0000024]
   part of: protein localization to plasma membrane [GO_REF:0000024]